Cytochrome c (CYCS, UniProt P99999)

Organism: Homo sapiens
Cofactors: Heme

Regulation
Cytochrome c activates (+) Apoptotic protease-activating factor 1

Function
Plays a role in apoptosis. Suppression of the anti- apoptotic members or activation of the pro-apoptotic members of the Bcl-2 family leads to altered mitochondrial membrane permeability resulting in release of cytochrome c into the cytosol. Binding of cytochrome c to Apaf-1 triggers the activation of caspase-9, which then accelerates apoptosis by activating other caspases